Pathway figure: NICEpath: Finding metabolic pathways in large networks through atom-conserving substrate–product pairs
Paper: NICEpath: Finding metabolic pathways in large networks through atom-conserving substrate–product pairs. Jasmin Hafner, et al. Bioinformatics. 2021 Oct 15;37(20):3560-3568. PMC8545321, F5

Caption: Comparison of two pathways (A and D*) from the pathway search connecting tyrosine to syringin. For each biotransformation, the CAR value along with the default distances for each transformation are indicated. (dflt): default distance, d(sqrt): square root transformation, d(exp): exponential transformation. The tyrosine moiety is marked in gray if conserved from tyrosine to syringin, and gray striped if entering from co-substrates
